HDACs deacetylate histones

Organism: Homo sapiens
Source: Reactome R-HSA-3214815

Parent pathway: Chromatin modifying enzymes

Lysine deacetylases (KDACs), historically referred to as histone deacetylases (HDACs), are divided into the Rpd3/Hda1 metal-dependent 'classical HDAC family' (de Ruijter et al. 2003, Verdin et al. 2003) and the unrelated sirtuins (Milne & Denu 2008). Phylogenetic analysis divides human KDACs into four classes (Gregoretti et al. 2004): Class I includes HDAC1, 2, 3 and 8; Class IIa includes HDAC4, 5, 7 and 9; Class IIb includes HDAC6 and 10; Class III are the sirtuins (SIRT1-7); Class IV has one member, HDAC11 (Gao et al. 2002). Class III enzymes use an NAD+ cofactor to perform deacetylation (Milne & Denu 2008, Yang & Seto 2008), the others classes use a metal-dependent mechanism (Gregoretti et al. 2004) to catalyze the hydrolysis of acetyl-L-lysine side chains in histone and non-histone proteins yielding L-lysine and acetate. X-ray crystal structures are available for four human HDACs; these structures have conserved active site residues, suggesting a common catalytic mechanism (Lombardi et al. 2011). They require a single transition metal ion and are typically studied in vitro as Zn2+-containing enzymes, though in vivo HDAC8 exhibits increased activity when substituted with Fe2+ (Gantt et al. 2006). The structurally-related enzyme acetylpolyamine amidohydrolase (APAH) (Leipe & Landsman 1997) exhibits optimal activity with Mn2+, followed closely by Zn2+ (Sakurada et al. 1996).
HDACs are often part of multi-protein transcriptional complexes that are recruited to gene promoters, regulating transcription without direct DNA binding. With the exception of HDAC8, all class I members can be catalytic subunits of multiprotein complexes (Yang & Seto 2008). HDAC1 and HDAC2 interact to form the catalytic core of several multisubunit complexes including Sin3, nucleosome remodeling deacetylase (NuRD) and corepressor of REST (CoREST) complexes (Grozinger & Schreiber 2002). HDAC3 is part of the silencing mediator of retinoic acid and thyroid hormone receptor (SMRT) complex or the homologous nuclear receptor corepressor (NCoR) (Li et al. 2000, Wen et al. 2000, Zhang et al. 2002, Yoon et al. 2003, Oberoi et al. 2011) which are involved in a wide range of processes including metabolism, inflammation, and circadian rhythms (Mottis et al. 2013).
Class IIa HDACs (HDAC4, -5, -7, and -9) shuttle between the nucleus and cytoplasm (Yang & Seto 2008, Haberland et al. 2009). The nuclear export of class IIa HDACs requires phosphorylation stimulated by calcium or other stimuli. They appear to have been evolutionarily inactivated as enzymes, having acquired a histidine substitution of the tyrosine residue in the active site of the mammalian deacetylase domain (H976 in humans) (Lahm et al. 2007, Schuetz et al. 2008). Instead they function as transcriptional corepressors for the MEF2 family of transcription factors (Yang & Gregoire 2005) .
Histones are the primary substrate for most HDACs except HDAC6 which is predominantly cytoplasmic and acts on alpha-tublin (Hubbert et al. 2002, Zhang et al. 2003, Boyault et al. 2007). HDACs also deacetylate proteins such as p53, E2F1, RelA, YY1, TFIIE, BCL6 and TFIIF (Glozak et al. 2005).
Histone deacetylases are targeted by structurally diverse compounds known as HDAC inhibitors (HDIs) (Marks et al. 2000). These can induce cytodifferentiation, cell cycle arrest and apoptosis of transformed cells (Marks et al. 2000, Bolden et al. 2006). Some HDIs have significant antitumor activity (Marks and Breslow 2007, Ma et al. 2009) and at least two are approved anti-cancer drugs.
The coordinates of post-translational modifications represented and described here follow UniProt standard practice whereby coordinates refer to the translated protein before any further processing. Histone literature typically refers to coordinates of the protein after the initiating methionine has been removed. Therefore the coordinates of post-translated residues in the Reactome database and described here are frequently +1 when compared with the literature.
References, PMID: 11948178, 8824626, 12429021, 18285338, 10922406, 17956988, 12024216, 21872466, 17694087, 15050820, 19747008, 19065135, 21240272, 17211407, 11841934, 16955068, 18282481, 11931768, 15798178, 12711221, 12606581, 18292778, 16681389, 9278492, 11804585, 23630073, 12628926, 16289629, 10944117, 10860984

Steps (the source gives no order; links and order are inferred where one step's product is used by another):

Step 1: HDAC1:2-containing complex binds HDAC2 Inhibitors
To carry out gene expression, a cell must control the winding and unwinding of DNA around histones. This is mediated by histone acetyl transferases (HATs) and histone deacetylases (HDACs). HDAC inhibitors inhibit the proliferation of tumour cells by inducing cell cycle arrest, differentiation and/or apoptosis (Zhang et al. 2019). Belinostat (Marks et al. 2000, O'Connor et al. 2015), vorinostat (Marks & Breslow 2007) and romidepsin (Ueda et al. 1994, VanderMolen et al. 2011) are HDAC inhibitors approved for the treatment of Peripheral T-cell lymphomas (PTCLs) (Hood & Shah 2016). These drugs are believed to bind to many, if not all HDAC proteins.
Human papillomaviruses (HPVs) cause epithelial proliferative diseases. The HDAC inhibitors vorinostat, belinostat and panobinostat have been shown to inhibit HPV DNA amplification and cause apoptosis in preclinical experiments (Banerjee et al. 2018).
The antiepileptic drug valproic acid inhibits HDAC2 and therefore is a promising drug for cancer therapy (Göttlicher et al. 2001).
Equation: HDAC1:2-containing complex + HDAC2 inhibitors -> HDAC1:2-containing complex:HDAC2 inhibitors
Location: nucleoplasm
Where:
  HDAC1:2-containing complex = any of Sin3A complex, NuRD complex, CoREST complex, BHC complex
  Sin3A complex = complex of BRMS1, Sin3a core complex, ARID4A, SAP30L
  Sin3a core complex = complex of SUDS3, RBBP4, HDAC1:HDAC2, SAP30, RBBP7, SAP18, ARID4B
  HDAC1:HDAC2 = complex of HDAC2, HDAC1
  NuRD complex = complex of MTA1, MTA2, MTA3, (GATAD2A, GATAD2B), Mi-2, RBBP4, HDAC1:HDAC2, RBBP7, MBD3
  MTA1, MTA2, MTA3 = any of MTA1, MTA2, MTA3
  (GATAD2A, GATAD2B) = any of GATAD2A, GATAD2B
  Mi-2 = any of CHD4, CHD3
  CoREST complex = complex of HDAC1:HDAC2, REST, KDM1A, RCOR1
  BHC complex = complex of HDAC1:HDAC2, PHF21A, HMG20B, KDM1A, RCOR1
  HDAC2 inhibitors = any of PXD101, SAHA, FK228, LBH589, valproic acid
  PXD101 = belinostat [Guide to Pharmacology:7496]
  SAHA = vorinostat [Guide to Pharmacology:6852]
  FK228 = romidepsin [Guide to Pharmacology:7006]
  LBH589 = panobinostat [Guide to Pharmacology:7489]
  valproic acid = valproic acid [Guide to Pharmacology:7009]
  HDAC1:2-containing complex:HDAC2 inhibitors = complex of HDAC1:2-containing complex, HDAC2 inhibitors
References, PMID: 26101246, 7513682, 21587264, 11742974, 28090369, 17211407, 30911277, 10922406, 30385631
Followed by: step 2

Step 2: HDAC1:2-containing complex deacetylate histones
HDAC1 and HDAC2 interact to form the catalytic core of several multisubunit complexes including the Sin3, nucleosome remodeling deacetylase (NuRD) and corepressor of REST (CoREST) complexes (Grozinger & Schreiber 2002). A 'core complex' of HDAC1/2 and the histone binding proteins RBBP7 (RbAp46) and RBBP4 (RbAp48), has been described in vivo and in vitro (Zhang et al. 1999). The Sin3 complex consists of this core complex plus SAP18 and SAP30, which appear to aid in stabilizing the protein associations and Sin3A, which serves as a scaffold for assembly of the complex and its interaction with various DNA binding proteins (Ayer 1999). Mammals express two Sin3 proteins, Sin3A and Sin3B. The recognized Sin3A core complex contains the HDAC1-2 catalytic core, SAP18 (Zhang et al. 1997), SAP30 (Zhang et al. 1998), RBBP7/4 (Ahringer 2000), SUDS3 (SAP45, SDS3) (Alland et al. 2002), ARID4B (SAP180) and SAP130 (Fleischer et al. 2003). Additional members are BRMS1 (breast cancer metastasis suppressor 1), ARID4A (Rb-binding protein 1) (Meehan et al. 2004) and SAP30L (Viiri et al. 2006). The Sin3A complex preferentially binds to hypoacetylated histones through the RBBP7/4 subunits (Vermeulen et al. 2004, Yoon et al. 2005). It can also be recruited to chromatin through the H3K4-di/trimethyl mark by ING1/2 (Shi et al. 2006, Pena et al. 2008).
The Sin3B complex shares some subunits in common with the Sin3A complex but may also contain distinct subunits (Le Guezennec et al. 2006a).
The NuRD complex contains a core histone deacetylase complex that consists of the HDAC1-2 catalytic core plus RBBP7 (RbAp46) and RBBP4 (RbAp48) (Ahringer 2000). The largest and key component is the Mi-2 remodelling subunit (dermatomyositis-specific autoantigen), which contains the ATPase/chromatin remodelling activity and physically associates with the other components. Mammals have two Mi-2 proteins: CHD3 (Mi-2alpha), and CHD4 (Mi-2 beta) (Seelig et al. 1996). CHD4 (Mi-2 beta) is the form predominantly associated with the NuRD complex (Zhang et al. 1998, Feng & Zhang 2001), although CHD3 is a member of the NuRD complex in a variety of human cell lines (Le Guezennec et al. 2006b). It is not clear whether functional differences exist between CHD3 and CHD4-containing complexes (McDonel et al. 2009). Further components are MBD3 (methyl CpG-binding domain 3), and a metastasis-associated (MTA) protein subunit. MTA subunits (e.g. Mta1, Mta2 or Mta3) appear to be mutually exclusive, possibly contributing to functional diversity of NuRD complexes (Bowen et al. 2004, Fujita et al. 2004). GATAD2A and GATAD2B proteins (formerly known as p66alpha and p66beta) are often reported as members of NuRD. MBD3 can be replaced by related protein MBD2, forming the MeCP1 complex (Feng & Zhang 2001, Le Guezennec et al. 2006b). The MeCP1 complex represents only a small proportion of the total NuRD complex in mammalian cells (Refs. in McDonel et al. 2009); MBD2 has been shown to be dispensable for normal mammalian development (Hendrich et al. 2001).
NuRD is recruited via MDB3 for DNA methylation-dependent gene silencing. It associates with MeCP1 (methyl CpG-binding protein 1) and MeCP2 to provide an intimate connection with DNA methylation (Denslow & Wade 2007, Klose & Bird 2006).
The CoREST complex minimally contains the HDAC1-2 catalytic core, REST (RE1-silencing transcription factor), RCOR1 (CoREST, KIAA0071) and KDM1A (BHC110, LSD1) (Andres et al. 1999, Humphrey et al. 2001). The BRAF–HDAC (BHC) complex consists of HDAC1-2, RCOR1, KDM1A, HMG20B (BRAF35) and PHF21A (BHC80) (Hakimi et al. 2002, Yang & Seto 2008).
This reaction represents a theoretical complete deacetylation of histone.
Equation: Acetylated core histone octamer + 15 H2O -> 15 acetate + Core histone octamer
Location: nucleoplasm
Catalysed by: HDAC1:2-containing complex, histone deacetylase activity (EC 3.5.1.98)
Inhibited by: HDAC1:2-containing complex:HDAC2 inhibitors
Where:
  Acetylated core histone octamer = complex of Acetylated histone H3:H4 tetramer, 2 Acetylated histone H2A:H2B
  Acetylated histone H3:H4 tetramer = complex of 2 AcK-HIST1H4, 2 AcK(5,15,19,24)-histone H3
  AcK-HIST1H4 = any of AcK6-HIST1H4 (H4C1), AcK9-HIST1H4 (H4C1), AcK17-HIST1H4 (H4C1)
  AcK6-HIST1H4 (H4C1): with N6-acetyl-L-lysine at 6
  AcK9-HIST1H4 (H4C1): with N6-acetyl-L-lysine at 9
  AcK17-HIST1H4 (H4C1): with N6-acetyl-L-lysine at 17
  AcK(5,15,19,24)-histone H3 = any of AcK(5,15,19,24)-HIST1H3A, AcK(5,15,19,24)-HIST2H3A
  AcK(5,15,19,24)-HIST1H3A = any of Histone H3a (H3C1) {N6-acetyl-L-lysine at 5}, Histone H3a (H3C1) {N6-acetyl-L-lysine at 15}, Histone H3a (H3C1) {N6-acetyl-L-lysine at 16}, Histone H3a (H3C1) {N6-acetyl-L-lysine at 24}
  AcK(5,15,19,24)-HIST2H3A = any of AcK5-HIST2H3A (H3C15), Ack15-HIST2H3A (H3C15), AcK19-HIST2H3A (H3C15), AcK24-HIST2H3A (H3C15)
  AcK5-HIST2H3A (H3C15): with N6-acetyl-L-lysine at 5
  Ack15-HIST2H3A (H3C15): with N6-acetyl-L-lysine at 15
  AcK19-HIST2H3A (H3C15): with N6-acetyl-L-lysine at 19
  AcK24-HIST2H3A (H3C15): with N6-acetyl-L-lysine at 24
  Acetylated histone H2A:H2B = complex of AcK(6,13,16,21)- histone H2B, AcK-histone H2A
  AcK(6,13,16,21)- histone H2B = any of AcK(6,13,16,21)-histone HIST1H2B, AcK(6,13,16,21)-HIST2H2BE, AcK(6,13,16,21)-HIST2H2BF, AcK(6,13,16,21)-HIST3H2BB
  AcK(6,13,16,21)-histone HIST1H2B = any of AcK(7,14,17,22)-HIST1H2BA, AcK(6,13,16,21)-HIST1H2BB, AcK(6,13,16,21)-HIST1H2BC, AcK(6,13,16,21)-HIST1H2BD, AcK(6,13,16,21)-HIST1H2BH, AcK(6,13,16,21)-HIST1H2BJ, AcK(6,13,16,21)-HIST1H2BK, AcK(6,13,16,21)-HIST1H2BL, AcK(6,13,16,21)-HIST1H2BM, AcK(6,13,16,21)-HIST1H2BN, AcK(6,13,16,21)-HIST1H2BO
  AcK(7,14,17,22)-HIST1H2BA = any of AcK22-HIST1H2BA (H2BC1), AcK17-HIST1H2BA (H2BC1), AcK14-HIST1H2BA (H2BC1), AcK7-HIST1H2BA (H2BC1)
  AcK22-HIST1H2BA (H2BC1): with N6-acetyl-L-lysine at 22
  AcK17-HIST1H2BA (H2BC1): with N6-acetyl-L-lysine at 17
  AcK14-HIST1H2BA (H2BC1): with N6-acetyl-L-lysine at 14
  AcK7-HIST1H2BA (H2BC1): with N6-acetyl-L-lysine at 7
  AcK(6,13,16,21)-HIST1H2BB = any of AcK6-HIST1H2BB (H2BC3), AcK13-HIST1H2BB (H2BC3), AcK16-HIST1H2BB (H2BC3), AcK21-HIST1H2BB (H2BC3)
  AcK6-HIST1H2BB (H2BC3): with N6-acetyl-L-lysine at 6
  AcK13-HIST1H2BB (H2BC3): with N6-acetyl-L-lysine at 13
  AcK16-HIST1H2BB (H2BC3): with N6-acetyl-L-lysine at 16
  AcK21-HIST1H2BB (H2BC3): with N6-acetyl-L-lysine at 21
  AcK(6,13,16,21)-HIST1H2BC = any of AcK6-HIST1H2BC (H2BC4), AcK13-HIST1H2BC (H2BC4), AcK16-HIST1H2BC (H2BC4), AcK21-HIST1H2BC (H2BC4)
  AcK6-HIST1H2BC (H2BC4): with N6-acetyl-L-lysine at 6
  AcK13-HIST1H2BC (H2BC4): with N6-acetyl-L-lysine at 13
  AcK16-HIST1H2BC (H2BC4): with N6-acetyl-L-lysine at 16
  AcK21-HIST1H2BC (H2BC4): with N6-acetyl-L-lysine at 21
  AcK(6,13,16,21)-HIST1H2BD = any of Histone H2B.b (H2BC5) {N6-acetyl-L-lysine at 6}, AcK13-HIST1H2BD (H2BC5), Histone H2B.b (H2BC5) {N6-acetyl-L-lysine at 16}, AcK21-HIST1H2BD (H2BC5)
  AcK13-HIST1H2BD (H2BC5): with N6-acetyl-L-lysine at 13
  AcK21-HIST1H2BD (H2BC5): with N6-acetyl-L-lysine at 21
  AcK(6,13,16,21)-HIST1H2BH = any of AcK6-HIST1H2BH (H2BC9), AcK13-HIST1H2BH (H2BC9), AcK16-HIST1H2BH (H2BC9), Histone H2B.j (H2BC9)
  AcK6-HIST1H2BH (H2BC9): with N6-acetyl-L-lysine at 6
  AcK13-HIST1H2BH (H2BC9): with N6-acetyl-L-lysine at 13
  AcK16-HIST1H2BH (H2BC9): with N6-acetyl-L-lysine at 16
  Histone H2B.j (H2BC9): with N6-acetyl-L-lysine at 21
  AcK(6,13,16,21)-HIST1H2BJ = any of AcK6-HIST1H2BJ, AcK13-HIST1H2BJ, Histone H2B.r, AcK21-HIST1H2BJ
  AcK6-HIST1H2BJ: with N6-acetyl-L-lysine at 6
  AcK13-HIST1H2BJ: with N6-acetyl-L-lysine at 13
  Histone H2B.r: with N6-acetyl-L-lysine at 16
  AcK21-HIST1H2BJ: with N6-acetyl-L-lysine at 21
  AcK(6,13,16,21)-HIST1H2BK = any of AcK6-HIST1H2BK, Histone H2B K, AcK16-HIST1H2BK, AcK21-HIST1H2BK
  AcK6-HIST1H2BK: with N6-acetyl-L-lysine at 6
  Histone H2B K: with N6-acetyl-L-lysine at 13
  AcK16-HIST1H2BK: with N6-acetyl-L-lysine at 16
  AcK21-HIST1H2BK: with N6-acetyl-L-lysine at 21
  AcK(6,13,16,21)-HIST1H2BL = any of AcK6-HIST1H2BL, AcK13-HIST1H2BL, AcK16-HIST1H2BL, AcK21-HIST1H2BL
  AcK6-HIST1H2BL: with N6-acetyl-L-lysine at 6
  AcK13-HIST1H2BL: with N6-acetyl-L-lysine at 13
  AcK16-HIST1H2BL: with N6-acetyl-L-lysine at 16
  AcK21-HIST1H2BL: with N6-acetyl-L-lysine at 21
  AcK(6,13,16,21)-HIST1H2BM = any of AcK6-HIST1H2BM, AcK13-HIST1H2BM, AcK16-HIST1H2BM, AcK21-HIST1H2BM
  AcK6-HIST1H2BM: with N6-acetyl-L-lysine at 6
  AcK13-HIST1H2BM: with N6-acetyl-L-lysine at 13
  AcK16-HIST1H2BM: with N6-acetyl-L-lysine at 16
  AcK21-HIST1H2BM: with N6-acetyl-L-lysine at 21
  AcK(6,13,16,21)-HIST1H2BN = any of AcK6-HIST1H2BN, AcK13-HIST1H2BN, AcK16-HIST1H2BN, AcK21-HIST1H2BN
  AcK6-HIST1H2BN: with N6-acetyl-L-lysine at 6
  AcK13-HIST1H2BN: with N6-acetyl-L-lysine at 13
  AcK16-HIST1H2BN: with N6-acetyl-L-lysine at 16
  AcK21-HIST1H2BN: with N6-acetyl-L-lysine at 21
  AcK(6,13,16,21)-HIST1H2BO = any of AcK6-HIST1H2BO, AcK13-HIST1H2BO, AcK16-HIST1H2BO, AcK21-HIST1H2BO
  AcK6-HIST1H2BO: with N6-acetyl-L-lysine at 6
  AcK13-HIST1H2BO: with N6-acetyl-L-lysine at 13
  AcK16-HIST1H2BO: with N6-acetyl-L-lysine at 16
  AcK21-HIST1H2BO: with N6-acetyl-L-lysine at 21
  AcK(6,13,16,21)-HIST2H2BE = any of AcK6-HIST2H2BE, AcK13-HIST2H2BE, Histone H2B.q, AcK21-HIST2H2BE
  AcK6-HIST2H2BE: with N6-acetyl-L-lysine at 6
  AcK13-HIST2H2BE: with N6-acetyl-L-lysine at 13
  Histone H2B.q: with N6-acetyl-L-lysine at 16
  AcK21-HIST2H2BE: with N6-acetyl-L-lysine at 21
  AcK(6,13,16,21)-HIST2H2BF = any of AcK6-HIST2H2BF, AcK13-HIST2H2BF, AcK16-HIST2H2BF, AcK21-HIST2H2BF
  AcK6-HIST2H2BF: with N6-acetyl-L-lysine at 6
  AcK13-HIST2H2BF: with N6-acetyl-L-lysine at 13
  AcK16-HIST2H2BF: with N6-acetyl-L-lysine at 16
  AcK21-HIST2H2BF: with N6-acetyl-L-lysine at 21
  AcK(6,13,16,21)-HIST3H2BB = any of AcK6-HIST3H2BB, AcK13-HIST3H2BB, AcK16-HIST3H2BB, AcK21-HIST3H2BB
  AcK6-HIST3H2BB: with N6-acetyl-L-lysine at 6
  AcK13-HIST3H2BB: with N6-acetyl-L-lysine at 13
  AcK16-HIST3H2BB: with N6-acetyl-L-lysine at 16
  AcK21-HIST3H2BB: with N6-acetyl-L-lysine at 21
  AcK-histone H2A = any of AcK-histone HIST1H2A, AcK-histone HIST2H2A, AcK-HIST3H2A
  AcK-histone HIST1H2A = any of Ack-HIST1H2AA (H2AC1), Ack-HIST1H2AB (H2AC4), Ack-HIST1H2AC (H2AC6), Ack-HIST1H2AD (H2AC7), Ack-HIST1H2AG, Ack-HIST1H2AH, Ack-HIST1H2AJ
  Ack-HIST1H2AA (H2AC1): with N6-acetyl-L-lysine
  Ack-HIST1H2AB (H2AC4): with N6-acetyl-L-lysine
  Ack-HIST1H2AC (H2AC6): with N6-acetyl-L-lysine
  Ack-HIST1H2AD (H2AC7): with N6-acetyl-L-lysine
  Ack-HIST1H2AG: with N6-acetyl-L-lysine
  Ack-HIST1H2AH: with N6-acetyl-L-lysine
  Ack-HIST1H2AJ: with N6-acetyl-L-lysine
  AcK-histone HIST2H2A = any of AcK-HIST2H2AA3, AcK-HIST2H2AB, AcK-HIST2H2AC
  AcK-HIST2H2AA3: with N6-acetyl-L-lysine
  AcK-HIST2H2AB: with N6-acetyl-L-lysine
  AcK-HIST2H2AC: with N6-acetyl-L-lysine
  AcK-HIST3H2A: with N6-acetyl-L-lysine
  Core histone octamer = complex of Histone H3:H4 tetramer, 2 Histone H2A:H2B
  Histone H3:H4 tetramer = complex of 2 HIST1H4 (H4C1), 2 Replicative histone H3
  Replicative histone H3 = any of HIST1H3A (H3C1), HIST2H3A (H3C15)
  Histone H2A:H2B = complex of Histone H2B, Histone H2A
  Histone H2B = any of Histone HIST1H2B, HIST2H2BE, HIST2H2BF, HIST3H2BB
  Histone HIST1H2B = any of HIST1H2BA (H2BC1), HIST1H2BB (H2BC3), HIST1H2BC (H2BC4), HIST1H2BD (H2BC5), HIST1H2BH (H2BC9), HIST1H2BJ, HIST1H2BK, HIST1H2BL, HIST1H2BM, HIST1H2BN, HIST1H2BO
  Histone H2A = any of Histone HIST1H2A, Histone HIST2H2A, HIST3H2A
  Histone HIST1H2A = any of HIST1H2AA (H2AC1), HIST1H2AB (H2AC4), HIST1H2AC (H2AC6), HIST1H2AD (H2AC7), HIST1H2AG, HIST1H2AH, HIST1H2AJ
  Histone HIST2H2A = any of HIST2H2AA3, HIST2H2AB, HIST2H2AC
References, PMID: 14581478, 18775506, 9790534, 8843877, 11102443, 18533182, 9651585, 11274056, 16914451, 11297506, 15454082, 10444591, 10322454, 10449787, 16428440, 16403636, 16820529, 9150135, 11909966, 11841934, 10904264, 12724404, 12032298, 15020045, 18292778, 15601853, 16728974, 17694084, 14993276

Step 3: HDAC10 deacetylates histone
HDAC10 is a class IIb HDAC subfamily member with greatest sequence similarity to HDAC6. Unlike HDAC6, HDAC10 is found in the nucleus. It is able to deacetylate acetylated histone H4 N-terminal peptides (Fischer et al. 2002, Guardiola & Yao 2002, Kao et al. 2002, Tong et al. 2002).
Equation: Acetylated core histone octamer + H2O -> acetate + Core histone octamer
Location: nucleoplasm
Catalysed by: HDAC10, histone deacetylase activity (EC 3.5.1.98)
References, PMID: 11861901, 11739383, 11677242, 11726666

Step 4: HDAC3 containing complexes deacetylate histone
HDAC3 mediates the gene silencing activity of Retinoic acid and thyroid hormone receptor (SMRT) complex or the homologous nuclear receptor corepressor (NCoR). These coregulators are involved in a wide range of developmental and homeostatic processes, including metabolism, inflammation, and circadian rhythms (Mottis et al. 2013). HDAC3 interacts with a conserved SANT-like domain known as the deacetylase activating domain (DAD) within NCOR2 (SMRT) or NCOR1 (Li et al. 2000, Wen et al. 2000, Zhang et al. 2002, Yoon et al. 2003, Oberoi et al. 2011). This interaction both recruits and activates HDAC3 (Wen et al. 2000, Guenther et al. 2001, Zhang et al. 2002). Recruitment of HDAC3 to the DAD is essential for repression by the nuclear thyroid hormone receptor and for the maintenance of normal circadian physiology (You et al. 2010, Yin et al. 2007). A second SANT-like domain has been reported to interact directly with histone tails and termed the histone interaction domain (HID) (Hartman et al. 2005, Yu et al. 2003). NCORs are largely unstructured platform proteins that act as a scaffold upon which the enzymatic machinery of the repression complex is built (Watson et al. 2012). They can recruit other deacetylases such as HDAC4 (Fischle et al. 2002), HDAC5, HDAC7 (Kao et al. 2000), Sirt1 (Picard et al. 2004), and via mSin3, HDAC1 (Heinzel et al. 1997, Nagy et al. 1997). The importance of these deacetylase enzymes is not yet established. It has been demonstrated HDAC3 was shown to be responsible for deacetylase activities associated with HDAC4 and HDAC7 (Fischle et al. 2002). Corepressor complexes are heterogeneous, context-specific and transient in nature, but in addition to HDAC3, some additional partners are regularly found in stoichiometric association with NCOR1/NCOR2 and are essential for repressive function. These partners include the G protein pathway suppressor (GPS2) and transducing beta-like 1 (TBL1) and its homologue, TBL-related 1 (TBLR1), which together form the core repression complex (Oberoi et al. 2011). Ins(1,4,5,6)P4 is a further component of the complex (Watson et al. 2012).
Equation: Acetylated core histone octamer + H2O -> acetate + Core histone octamer
Location: nucleoplasm
Catalysed by: HDAC3-containing complex, histone deacetylase activity (EC 3.5.1.98)
Where:
  HDAC3-containing complex = complex of GPS2, TBL1X, Ins(1,4,5,6)P4, HDAC3, TBL1XR1, NCOR1, NCOR2
  Ins(1,4,5,6)P4 = 1D-myo-inositol 1,4,5,6-tetrakisphosphate(8-)
  NCOR1, NCOR2 = any of NCOR1, NCOR2
References, PMID: 15832170, 11509652, 9150137, 18006707, 20427468, 12840002, 15175761, 21925568, 11931768, 10640276, 22230954, 21240272, 11804585, 23630073, 12628926, 10944117, 9139820, 10860984

Step 5: HDAC8 deacetylates histones
HDAC8 can catalyze the in vitro deacetylation of a number of acetylated histone variants including full-length H2A/H2B, H3, and H4 histones acetylated at nonspecific lysines (Hu et al. 2000, Buggy et al. 2000). Peptide sequences corresponding to the H4 histone tail with an acetylated lysine at position sixteen (AcK16) were also identified as in vitro substrates (Buggy et al. 2000, Van der Wyngaert et al. 2000). Subsequent studies have used the H4 histone tail sequence as a peptide template to investigate the amino acid sequence preference of HDAC8. HDAC8 can catalyze the in vitro deacetylation of AcK20 on the H4 histone tail though at a much slower rate than deacetylation of AcK16 peptides (Dose et al. 2011). HDAC8 can catalyze deacetylation in vivo in the absence of a protein complex (Dowling et al. 2010). The role of HDAC8 in catalyzing deacetylation of specific sites in histones in vivo remains unclear (Wolfson et al. 2013).
Equation: Acetylated core histone octamer + H2O -> acetate + Core histone octamer
Location: nucleoplasm
Catalysed by: HDAC8, histone deacetylase activity (EC 3.5.1.98)
References, PMID: 10748112, 20545365, 10926844, 21302972, 23175386, 10922473

Participating genes (60): ARID4A, ARID4B, BRMS1, CHD3, CHD4, GATAD2A, GATAD2B, GPS2, H2AC1, H2AC11, H2AC12, H2AC14, H2AC18, H2AC20, H2AC21, H2AC25, H2AC4, H2AC6, H2AC7, H2BC1, H2BC11, H2BC12, H2BC13, H2BC14, H2BC15, H2BC17, H2BC18, H2BC21, H2BC26, H2BC3, H2BC4, H2BC5, H2BC9, H3C1, H3C15, H4C1, HDAC1, HDAC10, HDAC2, HDAC3, HDAC8, HMG20B, KDM1A, MBD3, MTA1, MTA2, MTA3, NCOR1, NCOR2, PHF21A, RBBP4, RBBP7, RCOR1, REST, SAP18, SAP30, SAP30L, SUDS3, TBL1X, TBL1XR1